# Histidine triad nucleotide-binding protein 3 (gene HINT3, UniProt Q2YDJ4, BMDBP01132)

Organism: Bos taurus
Type: enzyme
EC: 3.9.1.-
General function: Nucleotide transport and metabolism
Specific function: Hydrolyzes phosphoramidate and acyl-adenylate substrates.

## Associated metabolites
L-Histidine; Acetaminophen